Organism: Homo sapiens

Regulation collected from pathway and interaction resources:
Binding partners, no direction known: ARL6IP1 [HuRI, IntAct; PMID 21516116, 25416956, 31515488, 32296183]; CMTM5 [HuRI, IntAct; PMID 21516116, 25416956, 31515488]; COQ9 [HINT, HuRI, IntAct; PMID 27499296, 32296183]

Intercellular roles and location: intracellular, transmembrane, transmembrane predicted

Target: ACSF2
Identifier: Q96CM8
Protein name: Medium-chain acyl-CoA ligase ACSF2, mitochondrial